ursocholic acid
Rattus norvegicus, Comparative Toxicogenomics Database, MeSH C030712

Effects on cell and tissue processes:
- [Cholic Acid affects bile acid metabolic process] which results in decreased abundance of ursocholic acid, in Ileum, Gastrointestinal Contents (PMID 35584729)
- [Cholic Acid affects bile acid metabolic process] which results in increased abundance of ursocholic acid, in Feces (PMID 35584729)
- [Cholic Acid affects bile acid metabolic process] which results in increased abundance of ursocholic acid, in Cecum, Gastrointestinal Contents (PMID 35584729)
- Vancomycin inhibits the reaction [[Cholic Acid affects bile acid metabolic process] which results in increased abundance of ursocholic acid], in Cecum, Gastrointestinal Contents (PMID 35584729)
